zymosterol intermediate 2 (cpd15300) in ModelSEED biochemistry

formula C27H42O, charge 0, mass 382.0

Synonyms: intermediate-zymosterol-II

BiGG zym_int2

Formed in:
- NAD + zymosterol intermediate 1 <=> NADH + CO2 + zymosterol intermediate 2 (rxn09625)
- zymosterol intermediate 1 <=> CO2 + H+ + zymosterol intermediate 2 (rxn12915)
Consumed in:
- NADPH + H+ + zymosterol intermediate 2 <=> NADP + Zymosterol (rxn09623)